MNXR194162: reaction in the MetaNetX namespace

Reaction: 6-azauridine 5'-phosphate (MNXM1113193) + H(+) (MNXM1) + ADP (MNXM40333) = 6-azauridine (MNXM38577) + ATP (MNXM3)
Mass and charge balanced.

The same reaction in each source database:
- Rhea 63912: 6-azauridine + ATP = 6-azauridine 5'-phosphate + ADP + H(+)
